Pathway figure: Secretion of IL-1B by monocytes in inflammatory diseases
Paper: Pathogenesis of systemic juvenile idiopathic arthritis: some answers, more questions. Elizabeth D. Mellins, et al. Nat Rev Rheumatol. ;7(7):416-426. PMC4180659, F2
Automatic matches of the figure's words to Homo sapiens gene names (unchecked): REL, NFKB1, RELA, TLR10, PYCARD, NLRP3, IL1B, MYD88, RELB, TLR3, TLR9, NFKB2, TLR8, IL18, TLR7, TLR1, P2RX7, TLR4, TLR5, TLR2, TLR6

Caption: Secretion of IL-1β by monocytes in inflammatory diseases. Ligation of pattern recognition receptors, such as TLRs, induces expression of inactive pro-IL-1β; its cleavage by caspase-1 leads to mature IL-1β and secretion.109 Activation of caspase-1 requires assembly of the inflammasome, a multimolecular complex that includes NALP3 (cryopyrin) and the adaptor protein ASC.110 Exogenous ATP triggers the receptor P2X7 and its associated pore, pannexin-1, inducing a strong redox response (generation of ROS followed by upregulation of antioxidant systems) and facilitating assembly/activation of the inflammasome. TLR signaling also stimulates ROS generation and release of endogenous ATP, resulting in autocrine stimulation. NLRP3 mutant monocytes (from patients with cryopyrin-associated periodic syndromes) have altered basal and TLR-stimulated redox states, causing increased and abnormally fast secretion of LPS-stimulated IL-1β. IL-1 secretion is not increased further by ATP, seemingly due to depletion of this pathway after LPS alone.27,45,111 sJIA monocytes do not share this overall phenotype,45 but are resistant to ATP-enhanced IL-1 secretion.37 Anakinra treatment results in increased P2X7 transcripts in sJIA blood cells,37 suggesting that excess IL-1 activity leads to suppression of P2X7. IL-18 processing and secretion is similar to that of IL-1; however, pro-IL-18 is constitutively produced by monocytes. Abbreviations: ASC, apoptosis-associated speck-like protein containing a CARD; DAMP, damage-associated molecular pattern molecule; IL, interleukin; LPS, lipopolysaccharide; PAMP, pathogen-associated molecular pattern molecule; P2X7, P2X purinoceptor 7; ROS, reactive oxygen species; sJIA, systemic juvenile idiopathic arthritis; TLR, Toll-like receptor.
